Gestational zinc deficiency impairs brain astrogliogenesis in rats through multistep alterations of the JAK/STAT3 signaling pathway
Gestational zinc deficiency impairs brain astrogliogenesis in rats through multistep alterations of the JAK/STAT3 signaling pathway. Suangsuda Supasai, et al. Redox Biol. 2021 Aug;44:102017. PMC8167189, AF1

Figure
